Ortholog: one cut domain family member 2
KEGG ortholog K24170
Symbol: ONECUT2

Functional classification
KEGG Orthology (KO) > Brite Hierarchies > Protein families: genetic information processing > Transcription factors
Transcription factors > Eukaryotic type > Helix-turn-helix > Homeo domain CUT

Genes in model organisms
Homo sapiens (human): ONECUT2
Mus musculus (house mouse): Onecut2
Rattus norvegicus (rat): Onecut2
Danio rerio (zebrafish): onecut2

References
Jacquemin P et al. OC-2, a novel mammalian member of the ONECUT class of homeodomain transcription factors whose function in liver partially overlaps with that of hepatocyte nuclear factor-6. J Biol Chem 274:2665-71 (1999) PMID:9915796
